Reaction: 2-deoxy-D-galactose + NADPH = 2-Deoxy-D-galacitol + NADP(+)
Not balanced or not checked.
Compounds:
- 2-deoxy-D-galactose (MNXM1105861; chebi:27411), C6H12O5, charge 0, SMILES O=CC[C@@H](O)[C@@H](O)[C@H](O)CO
- NADPH (MNXM738702; chebi:57783), C21H26N7O17P3, charge -4, SMILES NC(=O)C1=CN([C@@H]2O[C@H](COP(=O)([O-])OP(=O)([O-])OC[C@H]3O[C@@H](N4C=NC5=C4N=CN=C5N)[C@H](OP(=O)([O-])[O-])[C@@H]3O)[C@@H](O)[C@H]2O)C=CC1
- 2-Deoxy-D-galacitol (MNXM164127; sabiorkM:22929)
- NADP(+) (MNXM5; chebi:58349), C21H25N7O17P3, charge -3, SMILES NC(=O)C1=CC=C[N+]([C@@H]2O[C@H](COP(=O)([O-])OP(=O)([O-])OC[C@H]3O[C@@H](N4C=NC5=C4N=CN=C5N)[C@H](OP(=O)([O-])[O-])[C@@H]3O)[C@@H](O)[C@H]2O)=C1

The same reaction in each source database:
- SABIO-RK: H+ + NADPH + 2-Deoxy-D-galactose = NADP+ + 2-Deoxy-D-galacitol

Names: aldose reductase
EC numbers: 1.1.1.21 (aldose reductase)
Source identifiers: SABIO-RK 7787
MetaNetX MNXR133475
